# Bilirubin beta-diglucuronide
KEGG compound C05787
Also called: Bilirubin-bisglucuronoside

Properties
- Formula: C45H52N4O18
- Exact mass: 936.3277
- Mol weight: 936.91

Reactions
- 2 Bilirubin-glucuronoside <=> Bilirubin + Bilirubin beta-diglucuronide (R00062)
- 2 UDP-glucuronate + Bilirubin <=> 2 UDP + Bilirubin beta-diglucuronide (R02389, EC 2.4.1.17)
- Bilirubin beta-diglucuronide + 2 H2O + 3 Reduced acceptor <=> D-Urobilinogen + 2 D-Glucuronate + 3 Acceptor (R04979, EC 3.2.1.31, 1.-.-.-)

Pathways
- Porphyrin metabolism (map00860)
- Metabolic pathways (map01100)
- Biosynthesis of secondary metabolites (map01110)

Cross-references
- CAS: 17459-92-6
- PubChem: 8082
- ChEBI: 18392
- NIKKAJI: J345.141K
